Model illustrating Dvl phosphorylation as a common response to Wnt proteins that activate distinct signaling pathways
Wnt Proteins Induce Dishevelled Phosphorylation via an LRP5/6- Independent Mechanism, Irrespective of Their Ability To Stabilize β-Catenin. José M. González-Sancho, et al. Mol Cell Biol. 2004 Jun;24(11):4757-4768. PMC416421, FIG. 9

Model illustrating Dvl phosphorylation as a common response to Wnt proteins that activate distinct signaling pathways. Wnt signaling via the canonical β-catenin pathway requires both Fzd and LRP5/6, while noncanonical Wnt signaling requires Fzd and possibly additional receptors as yet uncharacterized. For simplicity, we have indicated that signals leading to phosphorylation of Dvl are derived from Fzd alone. We propose that Dvl phosphorylation is a common response to both the Wnt1 class and Wnt5a class of Wnt proteins and that it potentiates Wnt signaling via either the canonical or noncanonical pathways. Which of these pathways dominates in a given circumstance may depend on the involvement of Wnt coreceptor components in addition to Fzd and possibly on the subcellular distribution of Dvl. The reported association between different subcellular locations of Dvl protein and different signaling pathways suggests that this might be a key determinant ().

Candidate Homo sapiens genes, from OCR of the figure and alias matching: DNM1L, DVL2, WNT5A, DVL1, WNT1, DVL3
